Relations of Homo sapiens NSA2 in Comparative Toxicogenomics Database, through Pathway Commons

NSA2 is affected by acrylamide [PMID 32763439]; benzo[a]pyrene [PMID 27901495]; caffeine [PMID 35688186]; chloropicrin [PMID 26352163]; dicrotophos [PMID 28302478]; gold molecular entity [PMID 34973136]; picoxystrobin [PMID 33512557]; ribonucleotide; rotenone [PMID 33512557].